A mathematical model

Component Main
  values: x = -2, y = 0, epsilon = 1
  d(x)/dtime = y * 1
  d(y)/dtime = (epsilon * (1 - x^2) * y - x) / 1

This is The Heartbeat Considered as a Relaxation Oscillation, and an Electrical Model of the Heart (CellML model, repository ModelEngineering/ExplorerSB).



This version of the model has been curated by Penny Noble using COR and is known to read in to JSim. The model is also known to run in PCEnv.
The original paper reference is cited below:
The heartbeat considered as a relaxation oscillation and an electrical model of the heart, B. van der Pol and J. van der Mark, 1928, The London, Edinburgh and Dublin Physiological Magazine and Journal of Science, 6, 763-775.
This paper is a classic in the field and a Google search will yield plenty of information regarding the model (such as the Wikipedia entry).